One subsystem of iJN1463, a genome-scale metabolic model of Pseudomonas putida KT2440: 155 reactions and 29 genes (part 1 of 2).

1. Acyl-(acyl carrier protein):phosphate acyltransferase (C12:0)
   Dodecanoyl-ACP (n-C12:0ACP) + H+ + Phosphate -> Acyl carrier protein + Dodecanoly-phosphate (n-C12:0)  (cytosol)
   Genes: acpP [PP_1915] and plsX [PP_1912]
   MetaNetX MNXR95395

2. Acyl-phosphate:glycerol-3-phosphate acyltransferase (C12:0)
   Dodecanoly-phosphate (n-C12:0) + Glycerol 3-phosphate -> 1-dodecanoyl-sn-glycerol 3-phosphate + H+ + Phosphate  (cytosol)
   Genes: plsY [PP_0391]
   MetaNetX MNXR95869

3. 1-tetradecanoyl-sn-glycerol 3-phosphate O-acyltransferase (n-C12:0), EC 2.3.1.51
   1-dodecanoyl-sn-glycerol 3-phosphate + Dodecanoyl-ACP (n-C12:0ACP) -> Acyl carrier protein + 1,2-didodecanoyl-sn-glycerol 3-phosphate  (cytosol)
   Genes: plsC [PP_1844] or PP_0058
   MetaNetX MNXR95558

4. Phosphatidate phosphatase (n-C12:0)
   H2O + 1,2-didodecanoyl-sn-glycerol 3-phosphate -> 1,2-Diacyl-sn-glycerol (didodecanoyl, n-C12:0) + Phosphate  (cytosol)
   MetaNetX MNXR102347

5. Diacylglycerol kinase (n-C12:0)
   1,2-Diacyl-sn-glycerol (didodecanoyl, n-C12:0) + ATP -> ADP + H+ + 1,2-didodecanoyl-sn-glycerol 3-phosphate  (cytosol)
   Genes: dgkA-I [PP_1636] or dgkA-II [PP_2973]
   MetaNetX MNXR97091

6. CDP-diacylglycerol synthetase (n-C12:0), EC 2.7.7.41
   CTP + H+ + 1,2-didodecanoyl-sn-glycerol 3-phosphate -> CDP-1,2-didodecanoylglycerol + Diphosphate  (cytosol)
   Genes: cdsA [PP_1596]
   MetaNetX MNXR97154

7. Phosphatidylglycerol synthase (n-C12:0), EC 2.7.8.5
   CDP-1,2-didodecanoylglycerol + Glycerol 3-phosphate -> CMP + H+ + Phosphatidylglycerophosphate (didodecanoyl, n-C12:0)  (cytosol)
   Genes: pgsA [PP_4097]
   MetaNetX MNXR102589

8. Phosphatidylglycerol phosphate phosphatase (n-C14:0), EC 3.1.3.27
   H2O + Phosphatidylglycerophosphate (didodecanoyl, n-C12:0) -> Phosphatidylglycerol (didodecanoyl, n-C12:0) + Phosphate  (cytosol)
   Genes: pgpA [PP_0520]
   MetaNetX MNXR102560

9. Phosphatidylserine syntase (n-C12:0), EC 2.7.8.8
   CDP-1,2-didodecanoylglycerol + L-Serine -> CMP + H+ + Phosphatidylserine (didodecanoyl, n-C12:0)  (cytosol)
   Genes: PP_4677 or pssA [PP_3664]
   MetaNetX MNXR103266

10. Phosphatidylserine decarboxylase (n-C12:0), EC 4.1.1.65
   H+ + Phosphatidylserine (didodecanoyl, n-C12:0) -> CO2 + Phosphatidylethanolamine (didodecanoyl, n-C12:0)  (cytosol)
   Genes: psd [PP_4908]
   MetaNetX MNXR103229

11. Acyl-(acyl carrier protein):phosphate acyltransferase (C14:0)
   H+ + Myristoyl-ACP (n-C14:0ACP) + Phosphate -> Acyl carrier protein + Tetradecanoyl-phosphate (n-C14:0)  (cytosol)
   Genes: acpP [PP_1915] and plsX [PP_1912]
   MetaNetX MNXR95396

12. Acyl-phosphate:glycerol-3-phosphate acyltransferase (C14:0)
   Glycerol 3-phosphate + Tetradecanoyl-phosphate (n-C14:0) -> 1-tetradecanoyl-sn-glycerol 3-phosphate + H+ + Phosphate  (cytosol)
   Genes: plsY [PP_0391]
   MetaNetX MNXR95870

13. 1-tetradecanoyl-sn-glycerol 3-phosphate O-acyltransferase (n-C14:0), EC 2.3.1.51
   1-tetradecanoyl-sn-glycerol 3-phosphate + Myristoyl-ACP (n-C14:0ACP) -> Acyl carrier protein + 1,2-ditetradecanoyl-sn-glycerol 3-phosphate  (cytosol)
   Genes: plsC [PP_1844] or PP_0058
   MetaNetX MNXR95559

14. Phosphatidate phosphatase (n-C14:0)
   H2O + 1,2-ditetradecanoyl-sn-glycerol 3-phosphate -> 1,2-Diacyl-sn-glycerol (ditetradecanoyl, n-C14:0) + Phosphate  (cytosol)
   MetaNetX MNXR102348

15. Diacylglycerol kinase (n-C14:0)
   1,2-Diacyl-sn-glycerol (ditetradecanoyl, n-C14:0) + ATP -> ADP + H+ + 1,2-ditetradecanoyl-sn-glycerol 3-phosphate  (cytosol)
   Genes: dgkA-I [PP_1636] or dgkA-II [PP_2973]
   MetaNetX MNXR97092

16. CDP-diacylglycerol synthetase (n-C14:0), EC 2.7.7.41
   CTP + H+ + 1,2-ditetradecanoyl-sn-glycerol 3-phosphate -> CDP-1,2-ditetradecanoylglycerol + Diphosphate  (cytosol)
   Genes: cdsA [PP_1596]
   MetaNetX MNXR97155

17. Phosphatidylglycerol synthase (n-C14:0)
   CDP-1,2-ditetradecanoylglycerol + Glycerol 3-phosphate -> CMP + H+ + Phosphatidylglycerophosphate (ditetradecanoyl, n-C14:0)  (cytosol)
   Genes: pgsA [PP_4097]
   MetaNetX MNXR102590

18. Phosphatidylglycerol phosphate phosphatase (n-C14:0)
   H2O + Phosphatidylglycerophosphate (ditetradecanoyl, n-C14:0) -> Phosphatidylglycerol (ditetradecanoyl, n-C14:0) + Phosphate  (cytosol)
   Genes: pgpA [PP_0520]
   MetaNetX MNXR102561

19. Phosphatidylserine syntase (n-C14:0)
   CDP-1,2-ditetradecanoylglycerol + L-Serine -> CMP + H+ + Phosphatidylserine (ditetradecanoyl, n-C14:0)  (cytosol)
   Genes: pssA [PP_3664] or PP_4677
   MetaNetX MNXR103267

20. Phosphatidylserine decarboxylase (n-C14:0)
   H+ + Phosphatidylserine (ditetradecanoyl, n-C14:0) -> CO2 + Phosphatidylethanolamine (ditetradecanoyl, n-C14:0)  (cytosol)
   Genes: psd [PP_4908]
   MetaNetX MNXR103230

21. Acyl-(acyl carrier protein):phosphate acyltransferase (C14:1)
   H+ + Phosphate + Cis-tetradec-7-enoyl-[acyl-carrier protein] (n-C14:1) -> Acyl carrier protein + Tetradecanoyl-phosphate (n-C14:1)  (cytosol)
   Genes: acpP [PP_1915] and plsX [PP_1912]
   MetaNetX MNXR95397

22. Acyl-phosphate:glycerol-3-phosphate acyltransferase (C14:1)
   Glycerol 3-phosphate + Tetradecanoyl-phosphate (n-C14:1) -> 1-tetradec-7-enoyl-sn-glycerol 3-phosphate + H+ + Phosphate  (cytosol)
   Genes: plsY [PP_0391]
   MetaNetX MNXR95871

23. 1-tetradec-7-enoyl-sn-glycerol 3-phosphate O-acyltransferase (n-C14:1), EC 2.3.1.51
   1-tetradec-7-enoyl-sn-glycerol 3-phosphate + Cis-tetradec-7-enoyl-[acyl-carrier protein] (n-C14:1) -> Acyl carrier protein + 1,2-ditetradec-7-enoyl-sn-glycerol 3-phosphate  (cytosol)
   Genes: PP_0058 or plsC [PP_1844]
   MetaNetX MNXR95560

24. Phosphatidate phosphatase (n-C14:1)
   H2O + 1,2-ditetradec-7-enoyl-sn-glycerol 3-phosphate -> 1,2-Diacyl-sn-glycerol (ditetradec-7-enoyl, n-C14:1) + Phosphate  (cytosol)
   MetaNetX MNXR102349

25. Diacylglycerol kinase (n-C14:1)
   1,2-Diacyl-sn-glycerol (ditetradec-7-enoyl, n-C14:1) + ATP -> ADP + H+ + 1,2-ditetradec-7-enoyl-sn-glycerol 3-phosphate  (cytosol)
   Genes: dgkA-II [PP_2973] or dgkA-I [PP_1636]
   MetaNetX MNXR97093

26. CDP-diacylglycerol synthetase (n-C14:1), EC 2.7.7.41
   CTP + H+ + 1,2-ditetradec-7-enoyl-sn-glycerol 3-phosphate -> CDP-1,2-ditetradec-7-enoylglycerol + Diphosphate  (cytosol)
   Genes: cdsA [PP_1596]
   MetaNetX MNXR97156

27. Phosphatidylglycerol synthase (n-C14:1)
   CDP-1,2-ditetradec-7-enoylglycerol + Glycerol 3-phosphate -> CMP + H+ + Phosphatidylglycerophosphate (ditetradec-7-enoyl, n-C14:1)  (cytosol)
   Genes: pgsA [PP_4097]
   MetaNetX MNXR102591

28. Phosphatidylglycerol phosphate phosphatase (n-C14:1)
   H2O + Phosphatidylglycerophosphate (ditetradec-7-enoyl, n-C14:1) -> Phosphatidylglycerol (ditetradec-7-enoyl, n-C14:1) + Phosphate  (cytosol)
   Genes: pgpA [PP_0520]
   MetaNetX MNXR102562

29. Phosphatidylserine syntase (n-C14:1)
   CDP-1,2-ditetradec-7-enoylglycerol + L-Serine -> CMP + H+ + Phosphatidylserine (ditetradec-7-enoyl, n-C14:1)  (cytosol)
   Genes: pssA [PP_3664] or PP_4677
   MetaNetX MNXR103268

30. Phosphatidylserine decarboxylase (n-C14:1)
   H+ + Phosphatidylserine (ditetradec-7-enoyl, n-C14:1) -> CO2 + Phosphatidylethanolamine (ditetradec-7-enoyl, n-C14:1)  (cytosol)
   Genes: psd [PP_4908]
   MetaNetX MNXR103231

31. Acyl-(acyl carrier protein):phosphate acyltransferase (C16:0)
   H+ + Palmitoyl-ACP (n-C16:0ACP) + Phosphate -> Acyl carrier protein + Hexadecanoyl-phosphate (n-C16:0)  (cytosol)
   Genes: acpP [PP_1915] and plsX [PP_1912]
   MetaNetX MNXR95398

32. Acyl-phosphate:glycerol-3-phosphate acyltransferase (C16:0)
   Glycerol 3-phosphate + Hexadecanoyl-phosphate (n-C16:0) -> 1-hexadecanoyl-sn-glycerol 3-phosphate + H+ + Phosphate  (cytosol)
   Genes: plsY [PP_0391]
   MetaNetX MNXR95872

33. 1-hexadecanoyl-sn-glycerol 3-phosphate O-acyltransferase (n-C16:0), EC 2.3.1.51
   1-hexadecanoyl-sn-glycerol 3-phosphate + Palmitoyl-ACP (n-C16:0ACP) -> Acyl carrier protein + 1,2-dihexadecanoyl-sn-glycerol 3-phosphate  (cytosol)
   Genes: plsC [PP_1844] or PP_0058
   MetaNetX MNXR95561

34. Phosphatidate phosphatase (n-C16:0), EC 3.1.3.4
   H2O + 1,2-dihexadecanoyl-sn-glycerol 3-phosphate -> 1,2-Diacyl-sn-glycerol (dihexadecanoyl, n-C16:0) + Phosphate  (cytosol)
   MetaNetX MNXR102350

35. Diacylglycerol kinase (n-C16:0), EC 2.7.1.107
   1,2-Diacyl-sn-glycerol (dihexadecanoyl, n-C16:0) + ATP -> ADP + H+ + 1,2-dihexadecanoyl-sn-glycerol 3-phosphate  (cytosol)
   Genes: dgkA-I [PP_1636] or dgkA-II [PP_2973] or yegS [PP_2125]
   MetaNetX MNXR97094

36. CDP-diacylglycerol synthetase (n-C16:0), EC 2.7.7.41
   CTP + H+ + 1,2-dihexadecanoyl-sn-glycerol 3-phosphate -> CDP-1,2-dihexadecanoylglycerol + Diphosphate  (cytosol)
   Genes: cdsA [PP_1596]
   MetaNetX MNXR97157

37. Phosphatidylglycerol synthase (n-C16:0), EC 2.7.8.5
   CDP-1,2-dihexadecanoylglycerol + Glycerol 3-phosphate -> CMP + H+ + Phosphatidylglycerophosphate (dihexadecanoyl, n-C16:0)  (cytosol)
   Genes: pgsA [PP_4097]
   MetaNetX MNXR102592

38. Phosphatidylglycerol phosphate phosphatase (n-C16:0), EC 3.1.3.27
   H2O + Phosphatidylglycerophosphate (dihexadecanoyl, n-C16:0) -> Phosphatidylglycerol (dihexadecanoyl, n-C16:0) + Phosphate  (cytosol)
   Genes: pgpA [PP_0520]
   MetaNetX MNXR102563

39. Phosphatidylserine syntase (n-C16:0), EC 2.7.8.8
   CDP-1,2-dihexadecanoylglycerol + L-Serine -> CMP + H+ + Phosphatidylserine (dihexadecanoyl, n-C16:0)  (cytosol)
   Genes: PP_4677 or pssA [PP_3664]
   MetaNetX MNXR103269

40. Phosphatidylserine decarboxylase (n-C16:0), EC 4.1.1.65
   H+ + Phosphatidylserine (dihexadecanoyl, n-C16:0) -> CO2 + Phosphatidylethanolamine (dihexadecanoyl, n-C16:0)  (cytosol)
   Genes: psd [PP_4908]
   MetaNetX MNXR103232

41. Acyl-(acyl carrier protein):phosphate acyltransferase (C16:1)
   H+ + Cis-hexadec-9-enoyl-[acyl-carrier protein] (n-C16:1) + Phosphate -> Acyl carrier protein + Hexadecanoyl-phosphate (n-C16:1)  (cytosol)
   Genes: acpP [PP_1915] and plsX [PP_1912]
   MetaNetX MNXR95399

42. Acyl-phosphate:glycerol-3-phosphate acyltransferase (C16:1)
   Glycerol 3-phosphate + Hexadecanoyl-phosphate (n-C16:1) -> 1-hexadec-9-enoyl-sn-glycerol 3-phosphate + H+ + Phosphate  (cytosol)
   Genes: plsY [PP_0391]
   MetaNetX MNXR95873

43. 1-hexadec-7-enoyl-sn-glycerol 3-phosphate O-acyltransferase (n-C16:1), EC 2.3.1.51
   1-hexadec-9-enoyl-sn-glycerol 3-phosphate + Cis-hexadec-9-enoyl-[acyl-carrier protein] (n-C16:1) -> Acyl carrier protein + 1,2-dihexadec-9-enoyl-sn-glycerol 3-phosphate  (cytosol)
   Genes: plsC [PP_1844] or PP_0058
   MetaNetX MNXR95564

44. Phosphatidate phosphatase (n-C16:1)
   H2O + 1,2-dihexadec-9-enoyl-sn-glycerol 3-phosphate -> 1,2-Diacyl-sn-glycerol (dihexadec-9-enoyl, n-C16:1) + Phosphate  (cytosol)
   MetaNetX MNXR102353

45. Diacylglycerol kinase (n-C16:1)
   1,2-Diacyl-sn-glycerol (dihexadec-9-enoyl, n-C16:1) + ATP -> ADP + H+ + 1,2-dihexadec-9-enoyl-sn-glycerol 3-phosphate  (cytosol)
   Genes: dgkA-I [PP_1636] or dgkA-II [PP_2973]
   MetaNetX MNXR97097

46. CDP-diacylglycerol synthetase (n-C16:1), EC 2.7.7.41
   CTP + H+ + 1,2-dihexadec-9-enoyl-sn-glycerol 3-phosphate -> CDP-1,2-dihexadec-9-enoylglycerol + Diphosphate  (cytosol)
   Genes: cdsA [PP_1596]
   MetaNetX MNXR97159

47. Phosphatidylglycerol synthase (n-C16:1), EC 2.7.8.5
   CDP-1,2-dihexadec-9-enoylglycerol + Glycerol 3-phosphate -> CMP + H+ + Phosphatidylglycerophosphate (dihexadec-9-enoyl, n-C16:1)  (cytosol)
   Genes: pgsA [PP_4097]
   MetaNetX MNXR102594

48. Phosphatidylglycerol phosphate phosphatase (n-C16:1), EC 3.1.3.27
   H2O + Phosphatidylglycerophosphate (dihexadec-9-enoyl, n-C16:1) -> Phosphatidylglycerol (dihexadec-9-enoyl, n-C16:1) + Phosphate  (cytosol)
   Genes: pgpA [PP_0520]
   MetaNetX MNXR102565

49. Phosphatidylserine syntase (n-C16:1), EC 2.7.8.8
   CDP-1,2-dihexadec-9-enoylglycerol + L-Serine -> CMP + H+ + Phosphatidylserine (dihexadec-9-enoyl, n-C16:1)  (cytosol)
   Genes: PP_4677 or pssA [PP_3664]
   MetaNetX MNXR103270

50. Phosphatidylserine decarboxylase (n-C16:1), EC 4.1.1.65
   H+ + Phosphatidylserine (dihexadec-9-enoyl, n-C16:1) -> CO2 + Phosphatidylethanolamine (dihexadec-9enoyl, n-C16:1)  (cytosol)
   Genes: psd [PP_4908]
   MetaNetX MNXR103233

51. Acyl-(acyl carrier protein):phosphate acyltransferase (C18:0)
   H+ + Octadecanoyl-ACP (n-C18:0ACP) + Phosphate -> Acyl carrier protein + Octadecanoyl-phosphate (n-C18:0)  (cytosol)
   Genes: acpP [PP_1915] and plsX [PP_1912]
   MetaNetX MNXR95400

52. Acyl-phosphate:glycerol-3-phosphate acyltransferase (C18:0)
   Glycerol 3-phosphate + Octadecanoyl-phosphate (n-C18:0) -> 1-octadecanoyl-sn-glycerol 3-phosphate + H+ + Phosphate  (cytosol)
   Genes: plsY [PP_0391]
   MetaNetX MNXR95874

53. 1-octadecanoyl-sn-glycerol 3-phosphate O-acyltransferase (n-C18:0), EC 2.3.1.51
   1-octadecanoyl-sn-glycerol 3-phosphate + Octadecanoyl-ACP (n-C18:0ACP) -> Acyl carrier protein + 1,2-dioctadecanoyl-sn-glycerol 3-phosphate  (cytosol)
   Genes: plsC [PP_1844] or PP_0058
   MetaNetX MNXR95565

54. Phosphatidate phosphatase (n-C18:0)
   H2O + 1,2-dioctadecanoyl-sn-glycerol 3-phosphate -> 1,2-Diacyl-sn-glycerol (dioctadecanoyl, n-C18:0) + Phosphate  (cytosol)
   MetaNetX MNXR102354

55. Diacylglycerol kinase (n-C18:0)
   1,2-Diacyl-sn-glycerol (dioctadecanoyl, n-C18:0) + ATP -> ADP + H+ + 1,2-dioctadecanoyl-sn-glycerol 3-phosphate  (cytosol)
   Genes: dgkA-I [PP_1636] or dgkA-II [PP_2973]
   MetaNetX MNXR97098

56. CDP-diacylglycerol synthetase (n-C18:0), EC 2.7.7.41
   CTP + H+ + 1,2-dioctadecanoyl-sn-glycerol 3-phosphate -> CDP-1,2-dioctadecanoylglycerol + Diphosphate  (cytosol)
   Genes: cdsA [PP_1596]
   MetaNetX MNXR97160

57. Phosphatidylglycerol synthase (n-C18:0), EC 2.7.8.5
   CDP-1,2-dioctadecanoylglycerol + Glycerol 3-phosphate -> CMP + H+ + Phosphatidylglycerophosphate (dioctadecanoyl, n-C18:0)  (cytosol)
   Genes: pgsA [PP_4097]
   MetaNetX MNXR102595

58. Phosphatidylglycerol phosphate phosphatase (n-C18:0), EC 3.1.3.27
   H2O + Phosphatidylglycerophosphate (dioctadecanoyl, n-C18:0) -> Phosphatidylglycerol (dioctadecanoyl, n-C18:0) + Phosphate  (cytosol)
   Genes: pgpA [PP_0520]
   MetaNetX MNXR102566

59. Phosphatidylserine syntase (n-C18:0), EC 2.7.8.8
   CDP-1,2-dioctadecanoylglycerol + L-Serine -> CMP + H+ + Phosphatidylserine (dioctadecanoyl, n-C18:0)  (cytosol)
   Genes: pssA [PP_3664] or PP_4677
   MetaNetX MNXR103271

60. Phosphatidylserine decarboxylase (n-C18:0), EC 4.1.1.65
   H+ + Phosphatidylserine (dioctadecanoyl, n-C18:0) -> CO2 + Phosphatidylethanolamine (dioctadecanoyl, n-C18:0)  (cytosol)
   Genes: psd [PP_4908]
   MetaNetX MNXR103234

61. Acyl-(acyl carrier protein):phosphate acyltransferase (C18:1)
   H+ + Cis-octadec-11-enoyl-[acyl-carrier protein] (n-C18:1) + Phosphate -> Acyl carrier protein + Octadecanoyl-phosphate (n-C18:1)  (cytosol)
   Genes: acpP [PP_1915] and plsX [PP_1912]
   MetaNetX MNXR95401

62. Acyl-phosphate:glycerol-3-phosphate acyltransferase (C18:1)
   Glycerol 3-phosphate + Octadecanoyl-phosphate (n-C18:1) -> 1-octadec-11-enoyl-sn-glycerol 3-phosphate + H+ + Phosphate  (cytosol)
   Genes: plsY [PP_0391]
   MetaNetX MNXR95875

63. 1-octadec-7-enoyl-sn-glycerol 3-phosphate O-acyltransferase (n-C18:1), EC 2.3.1.51
   1-octadec-11-enoyl-sn-glycerol 3-phosphate + Cis-octadec-11-enoyl-[acyl-carrier protein] (n-C18:1) -> Acyl carrier protein + 1,2-dioctadec-11-enoyl-sn-glycerol 3-phosphate  (cytosol)
   Genes: plsC [PP_1844] or PP_0058
   MetaNetX MNXR95567

64. Phosphatidate phosphatase (n-C18:1)
   H2O + 1,2-dioctadec-11-enoyl-sn-glycerol 3-phosphate -> 1,2-Diacyl-sn-glycerol (dioctadec-11-enoyl, n-C18:1) + Phosphate  (cytosol)
   MetaNetX MNXR102356

65. Diacylglycerol kinase (n-C18:1)
   1,2-Diacyl-sn-glycerol (dioctadec-11-enoyl, n-C18:1) + ATP -> ADP + H+ + 1,2-dioctadec-11-enoyl-sn-glycerol 3-phosphate  (cytosol)
   Genes: dgkA-I [PP_1636] or dgkA-II [PP_2973]
   MetaNetX MNXR97100

66. CDP-diacylglycerol synthetase (n-C18:1), EC 2.7.7.41
   CTP + H+ + 1,2-dioctadec-11-enoyl-sn-glycerol 3-phosphate -> CDP-1,2-dioctadec-11-enoylglycerol + Diphosphate  (cytosol)
   Genes: cdsA [PP_1596]
   MetaNetX MNXR97161

67. Phosphatidylglycerol synthase (n-C18:1), EC 2.7.8.5
   CDP-1,2-dioctadec-11-enoylglycerol + Glycerol 3-phosphate -> CMP + H+ + Phosphatidylglycerophosphate (dioctadec-11-enoyl, n-C18:1)  (cytosol)
   Genes: pgsA [PP_4097]
   MetaNetX MNXR102596

68. Phosphatidylglycerol phosphate phosphatase (n-C18:1), EC 3.1.3.27
   H2O + Phosphatidylglycerophosphate (dioctadec-11-enoyl, n-C18:1) -> Phosphatidylglycerol (dioctadec-11-enoyl, n-C18:1) + Phosphate  (cytosol)
   Genes: pgpA [PP_0520]
   MetaNetX MNXR102567

69. Phosphatidylserine syntase (n-C18:1), EC 2.7.8.8
   CDP-1,2-dioctadec-11-enoylglycerol + L-Serine -> CMP + H+ + Phosphatidylserine (dioctadec-11-enoyl, n-C18:1)  (cytosol)
   Genes: PP_4677 or pssA [PP_3664]
   MetaNetX MNXR103272

70. Phosphatidylserine decarboxylase (n-C18:1), EC 4.1.1.65
   H+ + Phosphatidylserine (dioctadec-11-enoyl, n-C18:1) -> CO2 + Phosphatidylethanolamine (dioctadec-11-enoyl, n-C18:1)  (cytosol)
   Genes: psd [PP_4908]
   MetaNetX MNXR103235

71. Apolipoprotein N-acyltransferase (phosphatidylethanolamine, periplasm)
   Applipoprotein + Phosphatidylethanolamine (dihexadecanoyl, n-C16:0) -> 2-Acyl-sn-glycero-3-phosphoethanolamine (n-C16:0) + Lipoprotein  (periplasm)
   Genes: lnt [PP_4790] and PP_5226
   MetaNetX MNXR95782

72. 2-Acyl-sn-glycero-3-phosphoethanolamine (n-C16:0) transporter via facilitated diffusion (periplasm)
   2-Acyl-sn-glycero-3-phosphoethanolamine (n-C16:0) [periplasm] -> 2-Acyl-sn-glycero-3-phosphoethanolamine (n-C16:0) [cytosol]
   Genes: PP_1700
   MetaNetX MNXR94753

73. 2 acyl acyl carrier protein glycerophospho glycerol acyltransferase  n C160
   2-Acyl-sn-glycero-3-phosphoethanolamine (n-C16:0) + Palmitoyl-ACP (n-C16:0ACP) -> Acyl carrier protein + Phosphatidylethanolamine (dihexadecanoyl, n-C16:0)  (cytosol)
   Genes: PP_1700

74. Apolipoprotein N acyltransferase  phosphatidylethanolamine  periplasm
   Applipoprotein + Phosphatidylethanolamine (dihexadec-9enoyl, n-C16:1) -> 2-Acyl-sn-glycero-3-phosphoethanolamine (n-C16:1) + Lipoprotein acylated C161  (periplasm)
   Genes: lnt [PP_4790] and PP_5226

75. 2-Acyl-sn-glycero-3-phosphoethanolamine (n-C16:1) transporter via facilitated diffusion (periplasm)
   2-Acyl-sn-glycero-3-phosphoethanolamine (n-C16:1) [periplasm] -> 2-Acyl-sn-glycero-3-phosphoethanolamine (n-C16:1) [cytosol]
   Genes: PP_1700
   MetaNetX MNXR94754

76. 2 acyl acyl carrier protein glycerophospho glycerol acyltransferase  n C160
   2-Acyl-sn-glycero-3-phosphoethanolamine (n-C16:1) + Cis-hexadec-9-enoyl-[acyl-carrier protein] (n-C16:1) -> Acyl carrier protein + Phosphatidylethanolamine (dihexadec-9enoyl, n-C16:1)  (cytosol)
   Genes: PP_1700

77. Apolipoprotein N acyltransferase  phosphatidylethanolamine  periplasm
   Applipoprotein + Phosphatidylethanolamine (dioctadecanoyl, n-C18:0) -> 2-Acyl-sn-glycero-3-phosphoethanolamine (n-C18:0) + Lipoprotein acylated C180  (periplasm)
   Genes: lnt [PP_4790] and PP_5226

78. 2-Acyl-sn-glycero-3-phosphoethanolamine (n-C18:0) transporter via facilitated diffusion (periplasm)
   2-Acyl-sn-glycero-3-phosphoethanolamine (n-C18:0) [periplasm] -> 2-Acyl-sn-glycero-3-phosphoethanolamine (n-C18:0) [cytosol]
   Genes: PP_1700
   MetaNetX MNXR94755

Subsystem: Glycerophospholipid Metabolism